EC 3.4.24.17: stromelysin 1 (BRENDA) (part 1 of 4)
Reaction: preferential cleavage where P1', P2' and P3' are hydrophobic residues
Class: Hydrolases > Acting on peptide bonds (peptidases) > Metalloendopeptidases
Synonyms: Collagen-activating protein, Collagenase activating protein, matrix metalloprotease-3, Matrix metalloproteinase 3, matrix metalloproteinase-3, matrixin, MMP-3, MMP3, Neutral proteoglycanase, Procollagenase activator, Proteoglycanase, PTR1 protein, ST1, Stromelysin, stromelysin-1, Transin

Okada, Y.; Nagase, H.; Harris, E.D. A metalloproteinase from human rheumatoid synovial fibroblasts that digests connective tissue matrix components. Purification and characterization (1986), J. Biol. Chem., 261, 14245-14255.
Organisms: Homo sapiens
Natural substrates and products: may play a role in the normal turnover of the connective tissue matrix as well as in the joint destruction of chronic synovitis
Substrates and products: Collagen type IV + H2O -> ? (product: 4 major fragments of MW 165000, 145000, 125000 and 110000); Fibronectin + H2O -> Intact fibronectin subunit MW 22000 + a disulfide-bonded COOH-terminal MW 20000 polypeptide; Gelatin + H2O -> ? (type 1); Laminin + H2O -> ?; Procollagen + H2O -> ? (removal of the NH2-terminal propeptides); Procollagen + H2O -> ? (chicken type I); Proteoglycan + H2O -> ? (cartilage; product: degradation to 12.0 S fragments by the HMW form and 10.3 S fragments by the KMW enzyme)
Metals and ions: Ca2+ (removal of Ca2+ from the enzyme solution results in a complete loss of activity that can be fully restored by addition of 1 mM Ca2+); Co2+ (addition of 0.5 mM Co2+ in the presence of Ca2+ restores activity of the apoenzyme, not by Co2+ alone); Mn2+ (addition of 5 mM Mn2+ in the presence of Ca2+ restores activity of the apoenzyme, not by Mn2+ alone); Zinc (Zn2+: addition of 0.5 mM Zn2+ in the presence of Ca2+ restores activity of the apoenzyme, not by Zn2+ alone)
Inhibitors (-): 1,10-phenanthroline; EDTA; not: inhibitors for serine, cysteine or aspartic proteinases
Localisation: extracellular
Source tissue: culture medium (of rheumatoid synovial cells)
Subunits: x * 45000, human, form HMW, SDS-PAGE; x * 28000, human, form LMW, SDS-PAGE
Molecular weight: human, latent precursor, MW 51000, gel filtration; 28000 Da (x * 28000, human, form LMW, SDS-PAGE); 45000 Da (x * 45000, human, form HMW, SDS-PAGE)
pH optimum: 7.5-7.8
pH range: 6-8.5 (about 50% of activity maximum at pH 6.0 and 8.5)
Thermal stability: 80 °C (15 min: 35% loss activity of enzyme form HMW, 5% loss of sctivity of enzyme form LMW); 100 °C (15 min, 65% loss of activity of enzyme form HMW, 25% loss of activity of enzyme form LMW)
Storage: -20°C, 0°C or 4°C, 50 mM Tris-HCl, pH 7.5, 0.4 M NaCl, 10 mM Ca2+, 0.05% Brij 35, 0.02% NaN3, less than 19% loss of activity after 10 weeks
Purification: 2 active forms: HMW, LMW

Chin, J.R.; Murphy, G.; Werb, Z. Stromelysin, a connective tissue-degrading metalloendopeptidase secreted by stimulated rabbit synovial fibroblasts in parallel with collagenase. Biosynthesis, isolation, characterization, and substrates (1985), J. Biol. Chem., 260, 12367-12376.
Organisms: Oryctolagus cuniculus
Substrates and products: alpha-Proteinase inhibitor + H2O -> 2,4-Dinitrophenyl-Pro-Leu-Gly + Ile-Ala-Gly-Arg-NH2; casein + H2O -> ?; Collagen type IV + H2O -> ? (no degradation of type I collagen); Collagen type IV + H2O -> ? (limited activity); Elastin + H2O -> ?; Fibronectin + H2O -> Intact fibronectin subunit MW 22000 + a disulfide-bonded COOH-terminal MW 20000 polypeptide; Gelatin + H2O -> ? (limited activity); Immunoglobulin G2a + H2O -> ?; Laminin + H2O -> ? (limited activity); Proteoglycan + H2O -> ?
Metals and ions: metalloproteinase
Inhibitors (-): 1,10-phenanthroline; EDTA; Specific metalloproteinase inhibitor (isolated from human amniotic fluid)
Localisation: extracellular
Source tissue: culture medium (synovial fibroblasts)
Molecular weight: proenzyme form of 51000 MW is activated during isolation to several forms: 41000 MW form after treatment with trypsin or 4-aminophenylmercuric acetate, active forms of MW 21000-25000 and the activatable form of MW 35000

Galloway, W.A.; Murphy, G.; Sandy, J.D.; Gavrilovic, J.; Cawston, T.E.; Reanolds, J.J. Purification and characterization of a rabbit bone metalloproteinase that degrades proteoglycan and other connective-tissue components (1983), Biochem. J., 209, 741-752.
Organisms: Oryctolagus cuniculus
Substrates and products: 2,4-Dinitrophenyl-Pro-Leu-Gly-Ile-Ala-Gly-Arg-NH2 + H2O -> ?; casein + H2O -> ?; Collagen type III + H2O -> ?; Collagen type IV + H2O -> ?; Fibronectin + H2O -> Intact fibronectin subunit MW 22000 + a disulfide-bonded COOH-terminal MW 20000 polypeptide; Laminin + H2O -> ?; cleavage at multiple chondroitin sulfate-binding sites along the protein core; Procollagen + H2O -> ? (removal of the NH2-terminal propeptides); Proteoglycan + H2O -> ?
Inhibitors (-): 1,10-phenanthroline; DTT (partial); EDTA; diisopropylphosphofluoridate; pepstatin; phenylmethanesulfonyl fluoride; soybean trypsin inhibitor; Specific metalloproteinase inhibitor (bovine-nasal cartilage extract; isolated from human amniotic fluid; rabbit bone culture medium)
Localisation: extracellular
Source tissue: culture medium (of bone)
Subunits: x * 12500, rabbit, SDS-PAGE
Molecular weight: 12500 Da (x * 12500, rabbit, SDS-PAGE); 24500 Da (gel filtration)
pH range: 5-9 (active over this range against various substrates)

Hanglow, A.C.; Lugo, A.; Walsky, R.; Visnick, M.; Coffey, J.W.; Fotouhi, N. Inhibition of human stromelysin by peptides based on the N-terminal domain of tissue inhibitor of metalloproteinases-1 (1994), Biochem. Biophys. Res. Commun., 205, 1156-1163.
Organisms: Homo sapiens
Substrates and products: casein + H2O -> ?
Inhibitors (-): Peptides based on the N-terminal domain of tissue inhibitor of metalloproteinase-1
Temperature optimum: 37 °C (assay at)

Izquierdo-Martin, M.; Chapman, K.T.; Hagmann, W.K.; Stein, R.L. Studies on the kinetic and chemical mechanism of inhibition of stromelysin by an N-(carboxyalkyl)dipeptide (1994), Biochemistry, 33, 1356-1365.
Organisms: Homo sapiens
Inhibitors (-): N-(Carboxyalkyl)dipeptide Ala[N]homophenylalanine-Leu-anilide

Mast, A.E.; Enghild, J.J.; Nagase, H.; Suzuki, K.; Pizzo, S.V.; Salvesen, G. Kinetics and physiologic relevance of the inactivation of alpha 1-proteinase inhibitor, alpha 1-antichymotrypsin, and antithrombin III by matrix metalloproteinases-1 (tissue collagenase), -2 (72-kDa gelatinase/type IV collagenase), and -3 (stromelysin) (1991), J. Biol. Chem., 266, 15810-15816.
Organisms: Homo sapiens
Substrates and products: alpha-Proteinase inhibitor + H2O -> 2,4-Dinitrophenyl-Pro-Leu-Gly + Ile-Ala-Gly-Arg-NH2 (alpha1-proteinase inhibitor, cleavage within the reactive site loop); alpha1-Antichymotrypsin + H2O -> ? (cleaves at the P1'-P2' bond); Antithrombin III + H2O -> ? (cleavage of the P1-P1' bond in the reactive center)
Localisation: extracellular
Source tissue: culture medium (of rheumatoid synovial cells)

Odake, S.; Morita, Y.; Morikawa, T.; Yoshida, N.; Hori, H.; Nagai, Y. Inhibition of matrix metalloproteinases by peptidyl hydroxamic acids (1994), Biochem. Biophys. Res. Commun., 199, 1442-1446.
Organisms: Homo sapiens
Substrates and products: casein + H2O -> ?
Inhibitors (-): 4-Aminobenzoyl-Gly-Pro-D-Leu-D-Ala-NHOH

Marcy, A.I.; Eiberger, L.L.; Harrison, R.; Chan, K.; Hutchinson, N.I.; Hagmann, W.K.; Cameron, P.M.; Boulton, D.A.; Hermes, J.D. Human fibroblast stromelysin catalytic domain: expression, purification, and characterization of a C-terminally truncated form (1991), Biochemistry, 30, 6476-6483.
Organisms: Homo sapiens
Substrates and products: Azocoll + H2O -> ?; Carboxymethyltransferrin + H2O -> ?; casein + H2O -> ?; Fibronectin + H2O -> Intact fibronectin subunit MW 22000 + a disulfide-bonded COOH-terminal MW 20000 polypeptide; Gelatin + H2O -> ?
Source tissue: cartilage (articular); synovial fibroblast (rheumatoid)
pH optimum: 5.5 (optimum for proteoglycan monomer, digestion of fibronectin and gelatin is more extensive at pH 5.5 than at pH 7.5); 6.2 (azocoll)
Storage: 4°C, latent and active form, stable for 6 months

Salowe, S.P.; Marcy, A.I.; Cuca, G.C.; Smith, C.K.; Kopka, I.E.; Hagmann, W.K.; Hermes, J.D. Characterization of zinc-binding sites in human stromelysin-1: stoichiometry of the catalytic domain and identification of a cysteine ligand in the proenzyme (1992), Biochemistry, 31, 4535-4540.
Organisms: Homo sapiens
Protein: expression in Escherichia coli; prostromelysin (treatment with (aminophenyl)mercuric acetate results in activation)
Substrates and products: Arg-Pro-Lys-Pro-Gln-Gln-Phe-Phe-Gly-Leu-Nle-NH2 + H2O -> ?
Inhibitors (-): Hydroxamate-containing peptide inhibitor
KM: 0.9 mM for Arg-Pro-Lys-Pro-Gln-Gln-Phe-Phe-Gly-Leu-norleucine-NH2 (wild-type enzyme form); 1.4 mM for Arg-Pro-Lys-Pro-Gln-Gln-Phe-Phe-Gly-Leu-norleucine-NH2 (truncated enzyme form)
kcat: 0.9 s-1 for Arg-Pro-Lys-Pro-Gln-Gln-Phe-Phe-Gly-Leu-Nle-NH2 (wild-type enzyme form); 1.35 s-1 for Arg-Pro-Lys-Pro-Gln-Gln-Phe-Phe-Gly-Leu-Nle-NH2 (truncated enzyme form)
Purification: expression in Escherichia coli; prostromelysin (treatment with (aminophenyl)mercuric acetate results in activation)

Ye, Q.Z.; Jonson, L.L.; Hupe, D.J.; Baragi, V. Purification and characterization of the human stromelysin catalytic domain expressed in Escherichia coli (1992), Biochemistry, 31, 11231-11235.
Organisms: Homo sapiens
Protein: expression in Escherichia coli
Metals and ions: Zinc (proenzyme and mature active form contain nearly 2 mol of Zn/mol of protein, location at the active site, zinc-cysteine interaction is required for the preservation of latency)
Purification: C-terminally truncated protein; expression in Escherichia coli

Baricos, W.H.; Murphy, G.; Zhou, Y.; Nguyen, H.H.; Shah, S.V. Degradation of glomerular basement membrane by purified mammalian metalloproteinases (1988), Biochem. J., 254, 609-612.
Organisms: Homo sapiens
Protein: expression in Escherichia coli; catalytic domain lacking both propeptide and C-terminal fragment
Substrates and products: Acetyl-Pro-Leu-Gly-thioester-Leu-Leu-Gly ethyl ester + H2O -> ?; Proteoglycan + H2O -> ?
Inhibitors (-): 1,10-phenanthroline; EDTA; not: inhibitors for serine, cysteine or aspartic proteinases; phosphoramidon; NEM; U24522 (synthetic inhibitor known to inhibit proteoglycan-degrading metalloproteinases)
KM: 0.27 mM for acetyl-Pro-Leu-Gly-thioester-Leu-Leu-Gly-ethylester
kcat: 2.12 s-1 for Acetyl-Pro-Leu-Gly-thioester-Leu-Leu-Gly ethyl ester
pH optimum: 6 (acetyl-Pro-Leu-Gly-thioester-Leu-Leu-Gly-ethylester)
pH range: 5-7.5 (pH 5.0: about 20% of activity maximum, pH 7.5: about 25% of activity maximum)
pH stability: 6-9 (37°C, stable)
Thermal stability: 37 °C (stable at pH 6-9)
Stability: Ca2+ stabilizes
Storage: 4°C, 50 mM Tris-HCl, pH 7.6, 10 mM CaCl2, stable
Purification: catalytic domain lacking both propeptide and C-terminal fragment; expression in Escherichia coli

Gunja-Smith, Z.; Nagase, H.; Woessner, J.F. Purification of the neutral proteoglycan-degrading metalloproteinase from human articular cartilage tissue and its identification as stromelysin matrix metalloproteinase-3 (1989), Biochem. J., 258, 115-119.
Organisms: Oryctolagus cuniculus
Natural substrates and products: glomerular basement membrane degradation by glomeruli may be attributable to stromelysin and suggest an important role for these proteinases in glomerular pathophysiology
Substrates and products: degradation of glomerular basement membrane
Inhibitors (-): 1,10-phenanthroline
Source tissue: culture medium (of calvariae)
pH optimum: 6-8.6 (glomerular basement membrane)

Koklitis, P.A.; Murphy, G.; Sutton, C.; Angal, S. Purification of recombinant human prostromelysin. Studies on heat activation to give high-Mr and low-Mr active forms, and a comparison of recombinant with natural stromelysin activities (1991), Biochem. J., 276, 217-221.
Organisms: Homo sapiens
Protein: prostromelysin expressed in a mouse fibroblast cell line C127 (self activation by incubation at 55°C to a 45000 MW and a 28000 MW form)
Substrates and products: casein + H2O -> ?; Collagen type IV + H2O -> ?; Elastin + H2O -> ?; Gelatin + H2O -> ?; activates procollagenase; Proteoglycan + H2O -> ?
Molecular weight: prostromelysin expressed in a mouse fibroblast cell line C127 self activates by incubation at 55°C to a 45000 MW and a 28000 MW form
Purification: prostromelysin expressed in a mouse fibroblast cell line C127 (self activation by incubation at 55°C to a 45000 MW and a 28000 MW form)

Nagase, H.; Fields, C.G.; Fields, G.B. Design and characterization of a fluorogenic substrate selectively hydrolyzed by stromelysin 1 (matrix metalloproteinase-3) (1994), J. Biol. Chem., 269, 20952-20957.
Organisms: Homo sapiens
Substrates and products: (7-Methoxycoumarin-4-yl)acetyl-Arg-Pro-Lys-Pro-Tyr-Ala-norvaline-Trp-Met-Lys(2,4-dinitrophenyl)-NH2 + H2O -> ? (hydrolyzed 60 times more rapidly by metalloproteinase-3 than metalloproteinase-1, little discrimination between metalloproteinase-3 and metalloproteinase-2); (7-Methoxycoumarin-4-yl)acetyl-Arg-Pro-Lys-Pro-Val-Glu-norvaline-Trp-Arg-Lys(2,4-dinitrophenyl)-NH2 + H2O -> ? (a fluorogenic substrate selectively hydrolyzed by stromelysin 1); (7-Methoxycoumarin-4-yl)acetyl-Pro-Lys-Pro-Gln-Gln-Phe-Phe-Gly-Leu-Lys-(2,4-dinitrophenyl)-Gly + H2O -> ? (hydrolyzed equally well by metalloproteinase-3 and metalloproteinase-2, metalloproteinase-1 shows 25% of the activity compared to metalloproteinase-3); 2,4-Dinitrophenyl-Pro-Tyr-Ala-Tyr-Trp-Met-Arg-NH2 + H2O -> 2,4-Dinitrophenyl-Pro-Tyr-Ala + Tyr-Trp-Met-Arg-NH2
KM: 0.025 mM for (7-Methoxycoumarin-4-yl)acetyl-Arg-Pro-Lys-Pro-Val-Glu-norvaline-Trp-Arg-Lys(2,4-dinitrophenyl)-NH2; 0.05 mM for (7-Methoxycoumarin-4-yl)acetyl-Pro-Lys-Pro-Gln-Gln-Phe-Phe-Gly-Leu-Lys-(2,4-dinitrophenyl)-Gly; 0.066 mM for (7-Methoxycoumarin-4-yl)acetyl-Arg-Pro-Lys-Pro-Tyr-Ala-norvaline-Trp-Met-Lys(2,4-dinitrophenyl)-NH2; 0.1 mM for 2,4-Dinitrophenyl-Pro-Tyr-Ala-Tyr-Trp-Met-Arg-NH2
kcat: 0.53 s-1 for (7-Methoxycoumarin-4-yl)acetyl-Pro-Lys-Pro-Gln-Gln-Phe-Phe-Gly-Leu-Lys-(2,4-dinitrophenyl)-Gly; 3.95 s-1 for (7-Methoxycoumarin-4-yl)acetyl-Arg-Pro-Lys-Pro-Tyr-Ala-norvaline-Trp-Met-Lys(2,4-dinitrophenyl)-NH2; 5.4 s-1 for (7-Methoxycoumarin-4-yl)acetyl-Arg-Pro-Lys-Pro-Val-Glu-norvaline-Trp-Arg-Lys(2,4-dinitrophenyl)-NH2
Source tissue: culture medium (of rheumatoid synovial cells)

Becker, J.W.; Marcy, A.I.; Rokosz, L.L.; Axel, M.G.; Burbaum, J.J.; Fitzgerald, P.M.D.; Cameron, P.M.; Esser, C.K.; Hagmann, W.K. Stromelysin-1: three-dimensional structure of the inhibited catalytic domain and of the C-truncated proenzyme (1995), Protein Sci., 4, 1966-1976.
Organisms: Homo sapiens
Natural substrates and products: believed to play a role in pathological conditions such as arthritis and tumor invasion
Inhibitors (-): X-ray diffraction analysis of the three-dimensional structure of the inhibited catalytic domain and of the C-truncated proenzyme

Nagase, H. Human stromelysins 1 and 2 (1995), Methods Enzymol., 248, 449-470.
Organisms: Bos taurus, Homo sapiens, Oryctolagus cuniculus, Rattus norvegicus
Substrates and products: (7-Methoxycoumarin-4-yl)acetyl-Arg-Pro-Lys-Pro-Val-Glu-norvaline-Trp-Arg-Lys(2,4-dinitrophenyl)-NH2 + H2O -> (7-Methoxycoumarin-4-yl)acetyl-Arg-Pro-Lys-Pro-Val-Glu + norvaline-Trp-Arg-Lys(2,4-dinitrophenyl)-NH2 [Homo sapiens]; (7-methoxycoumarin-4-yl)acetyl-Pro-Leu-Gly-Leu-N-3-(2,4-dinitrophenyl)-L-2,3-diaminopropionyl-Ala-Arg-NH2 + H2O -> (7-methoxycoumarin-4-yl)acetyl-Pro-Leu-Gly + Leu-N-3-(2,4-dinitrophenyl)-L-2,3-diaminopropionyl-Ala-Arg-NH2 [Homo sapiens]; 2,4-Dinitrophenyl-Arg-Pro-Lys-Pro-Leu-Ala-norvaline-Trp-NH2 + H2O -> 2,4-Dinitrophenyl-Arg-Pro-Lys-Pro-Leu-Ala + norvaline-Trp-NH2 [Homo sapiens]; 2,4-Dinitrophenyl-Pro-Leu-Gly-Leu-Trp-Ala-D-Arg-NH2 + H2O -> 2,4-Dinitrophenyl-Pro-Leu-Gly + Leu-Trp-Ala-D-Arg-NH2 [Homo sapiens]; 2,4-Dinitrophenyl-Pro-Tyr-Ala-Tyr-Trp-Met-Arg-NH2 + H2O -> 2,4-Dinitrophenyl-Pro-Tyr-Ala + Tyr-Trp-Met-Arg-NH2 [Homo sapiens]; Aggrecan core protein + H2O -> ? [Homo sapiens]; casein + H2O -> ? [Homo sapiens, Oryctolagus cuniculus]; Collagen type IV + H2O -> ? [Homo sapiens, Oryctolagus cuniculus]; Elastin + H2O -> ? (limited activity) [Homo sapiens, Rattus norvegicus, Bos taurus, Oryctolagus cuniculus]; Fibronectin + H2O -> Intact fibronectin subunit MW 22000 + a disulfide-bonded COOH-terminal MW 20000 polypeptide [Homo sapiens, Oryctolagus cuniculus]; Gelatin + H2O -> ? (type 1) [Homo sapiens, Rattus norvegicus, Bos taurus, Oryctolagus cuniculus]; activates procollagenase [Homo sapiens, Rattus norvegicus, Bos taurus, Oryctolagus cuniculus]; activates progelatinase B [Homo sapiens, Rattus norvegicus, Bos taurus, Oryctolagus cuniculus]; enzyme is secreted from the cells as an inactive zymogen [Homo sapiens, Rattus norvegicus, Bos taurus, Oryctolagus cuniculus]; degrades a number of extracellular matrix components [Homo sapiens, Rattus norvegicus, Bos taurus, Oryctolagus cuniculus]; participates in activation of procollagenases and progelatinase B [Homo sapiens, Rattus norvegicus, Bos taurus, Oryctolagus cuniculus]; cleavage sites in natural proteins [Homo sapiens, Rattus norvegicus, Bos taurus, Oryctolagus cuniculus]
Metals and ions: Ca2+ (Ca2+ is required to maintain the active conformation of the enzyme, full activity is detected at 1 mM Ca2+, at pH 7.5 and is retained at even higher concentrations of Ca2+, at lower concentrations the enzyme is autolyzed) [Homo sapiens, Rattus norvegicus, Bos taurus, Oryctolagus cuniculus]; Ca2+ (proenzyme contains 3 Ca2+) [Homo sapiens, Rattus norvegicus, Bos taurus, Oryctolagus cuniculus]; Zinc (zinc metalloprotein, proenzyme contains two Zn2+, the Zn2+ at the active site is bound to His-201, His-205, and His-211 and Cys-75 in the propeptide) [Homo sapiens]
Inhibitors (-): 1,10-phenanthroline [Homo sapiens, Oryctolagus cuniculus]; Alpha-macroglobulin [Homo sapiens]; cysteine [Homo sapiens]; DTT [Homo sapiens, Oryctolagus cuniculus]; EDTA [Bos taurus, Homo sapiens, Oryctolagus cuniculus, Rattus norvegicus]; EGTA [Homo sapiens]; HONH-CO-CH2-CH(n-pentyl)-CO-Leu-Phe-NH2 [Homo sapiens]; Ovostatin [Homo sapiens]; Phthaloyl-N-(CH2)4-P(O2-)-Ile-(2-naphthyl)-Ala-NH-CH3 [Homo sapiens]; Tissue inhibitor of metalloproteinases (TIMP-1 and TIMP-2) [Homo sapiens]
KM: 0.025 mM for (7-Methoxycoumarin-4-yl)acetyl-Arg-Pro-Lys-Pro-Val-Glu-norvaline-Trp-Arg-Lys(2,4-dinitrophenyl)-NH2 [Homo sapiens]; 0.1 mM for 2,4-Dinitrophenyl-Pro-Tyr-Ala-Tyr-Trp-Met-Arg-NH2 [Homo sapiens]
kcat: 0.24 s-1 for 2,4-Dinitrophenyl-Pro-Tyr-Ala-Tyr-Trp-Met-Arg-NH2 [Homo sapiens]; 5.4 s-1 for (7-Methoxycoumarin-4-yl)acetyl-Arg-Pro-Lys-Pro-Val-Glu-norvaline-Trp-Arg-Lys(2,4-dinitrophenyl)-NH2 [Homo sapiens]
Specific activity: assay methods [Homo sapiens, Rattus norvegicus, Bos taurus, Oryctolagus cuniculus]
Source tissue: cartilage [Homo sapiens, Rattus norvegicus, Bos taurus, Oryctolagus cuniculus]; culture medium (synovial fibroblasts) [Homo sapiens, Rattus norvegicus, Bos taurus, Oryctolagus cuniculus]; the enzyme is not readily detected in normal cells in culture or tissue homogenates, but its synthesis is greatly enhanced in mesenchymal cells when they are treated with cytokines such as interleukin-1 and tumor necrosis factor alpha, growth factors, phorbol myristate, acetate and several other stimuli [Homo sapiens, Rattus norvegicus, Bos taurus, Oryctolagus cuniculus]
Molecular weight: stromelysin 1 is synthesized as a preproenzyme of 477 amino acids and is secreted from cells as a proenzyme of 460 amino acids which consist of the propeptide (82 amino acids), the catalytic domain (165 amino acids), the proline-rich region (25 amino acids), and the C-terminal domain (188 amino acids) [Homo sapiens, Oryctolagus cuniculus]
pH optimum: 5.3-5.5 (digestion of aggrecan core protein) [Homo sapiens]
Temperature optimum: 37 °C (assay at) [Homo sapiens, Rattus norvegicus, Bos taurus, Oryctolagus cuniculus]
pH stability: 4.5 (more than 80% loss of activity after 15 h) [Homo sapiens]; 5 (about 50% loss of activity after 15 h) [Homo sapiens]; 5.5-9.5 (stable in this range) [Homo sapiens]; 10 (about 50% loss of activity after 15 h) [Homo sapiens]; 10.5 (more than 80% loss of activity after 15 h) [Homo sapiens]
Thermal stability: 37 °C (48 h, stable, prostromelysin) [Homo sapiens]; 80 °C (15 min, 35% loss of activity) [Homo sapiens]
Stability: Ca2+ is required to maintain the active conformation, full activity is detected at 1 mM Ca2+, at pH 7.5 and is retained at even higher concentrations of Ca2+, at lower concentrations the enzyme is autolyzed [Homo sapiens]; Ca2+ stabilizes [Homo sapiens]
Storage: -20°C, 50 mM Tris-HCl, pH 7.5, 0.15 M NaCl, 10 mM CaCl2, 0.02% w/v NaN3, 0.05% w/v Brij 35, stable for at least 1 year, prostromelysin 1 [Homo sapiens]; 4°C, 50 mM Tris-HCl, pH 7.5, 0.15 M NaCl, 10 mM CaCl2, 0.02% w/v NaN3, 0.05% w/v Brij 35, stable for at least 4 months, prostromelysin 1 [Homo sapiens]

Bini, A.; Wu, D.; Schnuer, J.; Kudryk, B.J. Characterization of stromelysin 1 (MMP-3), matrilysin (MMP-7), and membrane type 1 matrix metalloproteinase (MT1-MMP) derived fibrin(ogen) fragments D-dimer and D-like monomer: NH2-terminal sequences of late-stage digest fragments (1999), Biochemistry, 38, 13928-13936.
Organisms: Homo sapiens
Protein: human
Substrates and products: fibrin + H2O -> fibrin fragments + ?
Activators (+): plasmin
Names used: stromelysin-1

Heikkilae, P.; Teronen, O.; Moilanen, M.; Konttinen, Y.T.; Hanemaaijer, R.; Laitinen, M.; Maisi, P.; van der Pluijm, G.; Bartlett, J.D.; Salo, T.; Sorsa, T. Bisphosphonates inhibit stromelysin-1 (MMP-3), matrix metalloelastase (MMP-12), collagenase-3 (MMP-13) and enamelysin (MMP-20), but not urokinase-type plasminogen activator, and diminish invasion and migration of human malignant and endothelial cell lines (2002), Anticancer Drugs, 13, 245-254.
Organisms: Homo sapiens
Protein: human
Substrates and products: beta-casein + H2O -> ?; Fibronectin + H2O -> ?
Inhibitors (-): alendronate; bisphosphonate; clodronate; pamidronate; zoledronate
Names used: MMP-3; stromelysin-1

Li, Y.C.; Zhang, X.; Melton, R.; Ganu, V.; Gonnella, N.C. Solution structure of the catalytic domain of human stromelysin-1 complexed to a potent, nonpeptidic inhibitor (1998), Biochemistry, 37, 14048-14056.
Organisms: Homo sapiens
Protein: human
Inhibitors (-): hydroxamic acid inhibitor CGS 27023
Ki: 0.000013 mM for hydroxamic acid inhibitor CGS 27023 (pH 6.8, 37°C)
Subunits: monomer
Molecular weight: 57000 Da
Application: medicine (important target for inhibitor design and synthesis because of the widespread implications in arthritis, cancer, and cardiovascular disease)
Names used: MMP-3; stromelysin-1

Parker, M.H.; Lunney, E.A.; Ortwine, D.F.; Pavlovsky, A.G.; Humblet, C.; Brouillette, C.G. Analysis of the binding of hydroxamic acid and carboxylic acid inhibitors to the stromelysin-1 (matrix metalloproteinase-3) catalytic domain by isothermal titration calorimetry (1999), Biochemistry, 38, 13592-13601.
Organisms: Homo sapiens
Protein: human
Inhibitors (-): galardin (Glycomed GM-6001, clinically advanced MMP inhibitor, effective in treatment of corneal ulcers); PD166793; PD180557
pH optimum: 6
Cloning: recombinant SCD expressed in Escherichia coli
Purification: recombinant SCD
Application: medicine (attractive target for pharmaceutical design, implicated in diseases such as arthritis and cancer)
Names used: matrix metalloproteinase-3; stromelysin-1

Windsor, L.J.; Steele, D.L.; LeBlanc, S.B.; Taylor, K.B. Catalytic domain comparisons of human fibroblast-type collagenase, stromelysin-1, and matrilysin (1997), Biochim. Biophys. Acta, 1334, 261-272.
Organisms: Homo sapiens
Protein: human
Substrates and products: (7-methoxycoumarin-4-yl)acetyl-P-L-G-L-(L)-2,3-diaminopropionylamide-A-R + H2O -> ?; beta-casein + H2O -> ?
Activators (+): SDS; Trypsin
Inhibitors (-): TIMP-1
kcat: 0.085 s-1 for beta-casein (pH 7.5, 37°C, truncated enzyme); 0.088 s-1 for beta-casein (pH 7.5, 37°C, truncated enzyme)
Cloning: catalytic domain expressed in Escherichia coli
Purification: recombinant enzyme
Names used: MMP-3; stromelysin-1

Johnson, L.L.; Pavlovsky, A.G.; Johnson, A.R.; Janowicz, J.A.; Man, C.F.; Ortwine, D.F.; Purchase, C.F.2nd.; White, A.D.; Hupe, D.J. A rationalization of the acidic pH dependence for stromelysin-1 (Matrix metalloproteinase-3) catalysis and inhibition (2000), J. Biol. Chem., 275, 11026-11033.
Organisms: Homo sapiens
Protein: human
Natural substrates and products: degrading all of the major macromolecules of the extracellular matrix
Metals and ions: Ca2+ (calcium-dependent); Zn2+ (Glu202.zinc.H2O complex, zinc-dependent)
Inhibitors (-): carboxylic acid diphenylpiperidine inhibitor; hydroxamic acid diphenylpiperidine inhibitor; hydroxamic acid substrate mimetic inhibitor (U24522); TIMP
Localisation: extracellular
Crystal structure: in complex with inhibitor
Cloning: catalytic domain expressed in Escherichia coli
Application: medicine (MMP inhibitor development is the target of considerable effort within the pharmaceutical industry, MMP activity can contribute to the pathologies of cancer invasion and metastasis, arthritis, autoimmune disease, tissue ulceration, or cardiovascular disease)
Names used: matrix metalloproteinase-3; matrixin; stromelysin-1

Agnihotri, R.; Crawford, H.C.; Haro, H.; Matrisian, L.M.; Havrda, M.C.; Liaw, L. Osteopontin, a novel substrate for matrix metalloproteinase-3 (stromelysin-1) and matrix metalloproteinase-7 (matrilysin) (2001), J. Biol. Chem., 276, 28261-28267.
Organisms: Homo sapiens
Protein: human
Substrates and products: decorin + H2O -> transforming growth factor-beta + ?; osteopontin + H2O -> ?
Names used: matrix metalloproteinase-3; stromelysin-1

Esser, C.K.; Bugianesi, R.L.; Caldwell, C.G.; Chapman, K.T.; Durette, P.L.; Girotra, N.N.; Kopka, I.E.; Lanza, T.J.; Levorse, D.A.; MacCoss, M.; Owens, K.A.; Ponpipom, M.M.; Simeone, J.P.; Harrison, R.K.; Niedzwiecki, L.; Becker, J.W.; Marcy, A.I.; Axel, M.G.; Christen, A.J.; McDonnell, J.; Moore, V.L.; Olszewski, J.M.; Saphos, C.; Visco, D.M.; Hagmann, W.K.; et al. Inhibition of stromelysin-1 (MMP-3) by P1'-biphenylylethyl carboxyalkyl dipeptides (1997), J. Med. Chem., 40, 1026-1040.
Organisms: Mus musculus, Mus musculus C57Bl6/J, Rattus norvegicus
Protein: mouse, C57B/6J [Mus musculus, Mus musculus C57Bl6/J]; rat [Rattus norvegicus]
Substrates and products: cartilage + H2O -> ? [Mus musculus, Rattus norvegicus, Mus musculus C57Bl6/J]
Metals and ions: Ca2+ (calcium-dependent endopeptidase) [Mus musculus, Rattus norvegicus]; Zn2+ (zinc-containing endopeptidase) [Mus musculus, Rattus norvegicus]
Inhibitors (-): 2(R)-[2-(4'-fluoro-4-biphenylyl)ethyl]-4-(S9-n-butyl-1,5-pentanedioic acid 1)-(alpha(S)-tert-butylglycine methylamide) amide (L-758,354) [Mus musculus]; 2(R)-[2-(4'-fluoro-4-biphenylyl)ethyl]-4-(S9-n-butyl-1,5-pentanedioic acid 1)-(alpha(S)-tert-butylglycine methylamide) amide (compound 26, L-758,354) [Rattus norvegicus]; 2-Butyl-4-(2,2-dimethyl-1-methylcarbamoyl-propylcarbamoyl)-6-(3'-trifluoromethyl-biphenyl-4-yl)-hexanoic acid [Mus musculus]; 2-Butyl-4-(2,2-dimethyl-1-methylcarbamoyl-propylcarbamoyl)-6-(4'-fluoro-biphenyl-4-yl)-hexanoic acid [Mus musculus]; 2-Butyl-4-(2,2-dimethyl-1-methylcarbamoyl-propylcarbamoyl)-6-(4'-trifluoromethyl-biphenyl-4-yl)-hexanoic acid [Mus musculus]; 2-Butyl-4-(2,2-dimethyl-1-methylcarbamoyl-propylcarbamoyl)-6-(4-naphthalen-1-yl-phenyl)-hexanoic acid [Mus musculus]; 2-Butyl-4-(2,2-dimethyl-1-methylcarbamoyl-propylcarbamoyl)-6-(4-naphthalen-2-yl-phenyl)-hexanoic acid [Mus musculus]; 2-Butyl-4-(2,2-dimethyl-1-methylcarbamoyl-propylcarbamoyl)-6-(4-phenethyl-phenyl)-hexanoic acid [Mus musculus]; 2-Butyl-4-(2,2-dimethyl-1-methylcarbamoyl-propylcarbamoyl)-6-(4-phenoxy-cyclohexa-1,5-dienyl)-hexanoic acid [Mus musculus]; 2-Butyl-4-(2,2-dimethyl-1-methylcarbamoyl-propylcarbamoyl)-6-(4-propyl-phenyl)-hexanoic acid [Mus musculus]; 2-Butyl-4-(2,2-dimethyl-1-methylcarbamoyl-propylcarbamoyl)-6-(4-styryl-phenyl)-hexanoic acid [Mus musculus]; 2-Butyl-4-(2,2-dimethyl-1-methylcarbamoyl-propylcarbamoyl)-6-(4-thiophen-3-yl-phenyl)-hexanoic acid [Mus musculus]; 2-Butyl-4-(2,2-dimethyl-1-methylcarbamoyl-propylcarbamoyl)-6-phenyl-hexanoic acid [Mus musculus]; 2-Butyl-4-(2,2-dimethyl-1-methylcarbamoyl-propylcarbamoyl)-6-[4-(1H-indol-2-yl)-phenyl]-hexanoic acid [Mus musculus]; 2-Butyl-4-(2,2-dimethyl-1-methylcarbamoyl-propylcarbamoyl)-6-[4-(tetrahydro-furan-2-yl)-phenyl]-hexanoic acid [Mus musculus]; 2-Butyl-4-(2,2-dimethyl-1-phenylcarbamoyl-propylcarbamoyl)-6-(4'-fluoro-biphenyl-4-yl)-hexanoic acid [Mus musculus]; 2-Butyl-4-[(2,2-dimethyl-1-methylcarbamoyl-propylamino)-hydroxy-methyl]-6-(2',6'-dimethyl-biphenyl-4-yl)-hexanoic acid [Mus musculus]; 2-Butyl-4-[(2,2-dimethyl-1-methylcarbamoyl-propylamino)-hydroxy-methyl]-6-(2'-fluoro-biphenyl-4-yl)-hexanoic acid [Mus musculus]; 2-Butyl-4-[(2,2-dimethyl-1-methylcarbamoyl-propylamino)-hydroxy-methyl]-6-(2'-sulfamoyl-biphenyl-4-yl)-hexanoic acid [Mus musculus]; 2-Butyl-4-[(2,2-dimethyl-1-methylcarbamoyl-propylamino)-hydroxy-methyl]-6-(3'-fluoro-biphenyl-4-yl)-hexanoic acid [Mus musculus]; 2-Butyl-4-[(2,2-dimethyl-1-methylcarbamoyl-propylamino)-hydroxy-methyl]-6-(4'-formyl-biphenyl-4-yl)-hexanoic acid [Mus musculus]; 2-Butyl-4-[(2,2-dimethyl-1-methylcarbamoyl-propylamino)-hydroxy-methyl]-6-(4'-methanesulfinyl-biphenyl-4-yl)-hexanoic acid [Mus musculus]; 2-Butyl-4-[(2,2-dimethyl-1-methylcarbamoyl-propylamino)-hydroxy-methyl]-6-(4'-methanesulfonyl-biphenyl-4-yl)-hexanoic acid [Mus musculus]; 2-Butyl-4-[(2,2-dimethyl-1-methylcarbamoyl-propylamino)-hydroxy-methyl]-6-(4'-methoxy-biphenyl-4-yl)-hexanoic acid [Mus musculus]; 2-Butyl-4-[(2,2-dimethyl-1-methylcarbamoyl-propylamino)-hydroxy-methyl]-6-(4'-methylsulfanyl-biphenyl-4-yl)-hexanoic acid [Mus musculus]; 2-Butyl-4-[(2,2-dimethyl-1-methylcarbamoyl-propylamino)-hydroxy-methyl]-6-[1,1',4',1'']terphenyl-4-yl-hexanoic acid [Mus musculus]; 2-Butyl-4-[(2,2-dimethyl-1-methylcarbamoyl-propylamino)-hydroxy-methyl]-6-[4'-(1H-imidazol-2-yl)-biphenyl-4-yl]-hexanoic acid [Mus musculus]; 2-Butyl-4-[(2,2-dimethyl-1-methylcarbamoyl-propylamino)-hydroxy-methyl]-6-[4'-(1H-tetrazol-5-yl)-biphenyl-4-yl]-hexanoic acid [Mus musculus]; 2-Butyl-4-[(2,2-dimethyl-1-methylcarbamoyl-propylamino)-hydroxy-methyl]-6-[4'-[(N-methyl-aminooxy)-methyl]-biphenyl-4-yl]-hexanoic acid [Mus musculus]; 2-Butyl-4-[(2,2-dimethyl-1-methylcarbamoyl-propylamino)-hydroxy-methyl]-6-{4'-[(N-methyl-aminooxy)-methyl]-biphenyl-4-yl}-hexanoic acid [Mus musculus]; 2-Butyl-4-[2,2-dimethyl-1-(pyridin-4-ylcarbamoyl)-propylcarbamoyl]-6-(4'-fluoro-biphenyl-4-yl)-hexanoic acid [Mus musculus]
Inhibitors (-): 2-Butyl-4-[2,2-dimethyl-1-(pyridin-4-ylcarbamoyl)-propylcarbamoyl]-6-(4-propyl-phenyl)-hexanoic acid [Mus musculus]; 2-Butyl-6-(2',4'-dichloro-biphenyl-4-yl)-4-(2,2-dimethyl-1-methylcarbamoyl-propylcarbamoyl)-hexanoic acid [Mus musculus]; 2-Butyl-6-(3',5'-dichloro-biphenyl-4-yl)-4-(2,2-dimethyl-1-methylcarbamoyl-propylcarbamoyl)-hexanoic acid [Mus musculus]; 2-Butyl-6-(3'-chloro-4'-fluoro-biphenyl-4-yl)-4-[(2,2-dimethyl-1-methylcarbamoyl-propylamino)-hydroxy-methyl]-hexanoic acid [Mus musculus]; 2-Butyl-6-(4'-chloro-biphenyl-4-yl)-4-(2,2-dimethyl-1-methylcarbamoyl-propylcarbamoyl)-hexanoic acid [Mus musculus]; 2-Butyl-6-(4'-cyano-biphenyl-4-yl)-4-[(2,2-dimethyl-1-methylcarbamoyl-propylamino)-hydroxy-methyl]-hexanoic acid [Mus musculus]; 2-Butyl-6-(4-cycloheptyl-phenyl)-4-(2,2-dimethyl-1-methylcarbamoyl-propylcarbamoyl)-hexanoic acid [Mus musculus]; 2-Butyl-6-[4'-(N,N-dimethyl-aminooxymethyl)-biphenyl-4-yl]-4-[(2,2-dimethyl-1-methylcarbamoyl-propylamino)-hydroxy-methyl]-hexanoic acid [Mus musculus]; 4'-[5-Carboxy-3-[(2,2-dimethyl-1-methylcarbamoyl-propylamino)-hydroxy-methyl]-nonyl]-biphenyl-4-carboxylic acid [Mus musculus]; 4'-[5-Carboxy-3-[(2,2-dimethyl-1-methylcarbamoyl-propylamino)-hydroxy-methyl]-nonyl]-biphenyl-4-carboxylic acid methyl ester [Mus musculus]; 4'-{5-Carboxy-3-[(2,2-dimethyl-1-methylcarbamoyl-propylamino)-hydroxy-methyl]-nonyl}-biphenyl-4-carboxylic acid [Mus musculus]; 4'-{5-Carboxy-3-[(2,2-dimethyl-1-methylcarbamoyl-propylamino)-hydroxy-methyl]-nonyl}-biphenyl-4-carboxylic acid methyl ester [Mus musculus]; 6-(3'-Amino-biphenyl-4-yl)-2-butyl-4-(2,2-dimethyl-1-phenylcarbamoyl-propylcarbamoyl)-hexanoic acid [Mus musculus]; 6-(4'-Aminooxymethyl-biphenyl-4-yl)-2-butyl-4-[(2,2-dimethyl-1-methylcarbamoyl-propylamino)-hydroxy-methyl]-hexanoic acid [Mus musculus]; 6-(4'-Bromo-biphenyl-4-yl)-2-butyl-4-[(2,2-dimethyl-1-methylcarbamoyl-propylamino)-hydroxy-methyl]-hexanoic acid [Mus musculus]; 6-(4-Benzyl-phenyl)-2-butyl-4-(2,2-dimethyl-1-phenylcarbamoyl-propylcarbamoyl)-hexanoic acid [Mus musculus]; 6-(4-Benzyloxy-phenyl)-2-butyl-4-(2,2-dimethyl-1-methylcarbamoyl-propylcarbamoyl)-hexanoic acid [Mus musculus]; 6-Biphenyl-4-yl-2-butyl-4-(2,2-dimethyl-1-methylcarbamoyl-propylcarbamoyl)-hexanoic acid [Mus musculus]; L-696,418 [Mus musculus]
Ki: 0.000002 mM for 2-Butyl-4-[2,2-dimethyl-1-(pyridin-4-ylcarbamoyl)-propylcarbamoyl]-6-(4'-fluoro-biphenyl-4-yl)-hexanoic acid (pH 6.5, 25°C) [Mus musculus]; 0.000004 mM for 2-Butyl-4-(2,2-dimethyl-1-phenylcarbamoyl-propylcarbamoyl)-6-(4'-fluoro-biphenyl-4-yl)-hexanoic acid (pH 6.5, 25°C) [Mus musculus]; 0.000005 mM for 2-Butyl-4-[(2,2-dimethyl-1-methylcarbamoyl-propylamino)-hydroxy-methyl]-6-(4'-methylsulfanyl-biphenyl-4-yl)-hexanoic acid (pH 6.5, 25°C) [Mus musculus]; 0.000009 mM for 2-Butyl-6-(4'-cyano-biphenyl-4-yl)-4-[(2,2-dimethyl-1-methylcarbamoyl-propylamino)-hydroxy-methyl]-hexanoic acid (pH 6.5, 25°C) [Mus musculus]; 0.00001 mM for 2-Butyl-4-(2,2-dimethyl-1-methylcarbamoyl-propylcarbamoyl)-6-(4'-fluoro-biphenyl-4-yl)-hexanoic acid (pH 6.5, 25°C) [Mus musculus]; 0.000011 mM for 6-(4'-Bromo-biphenyl-4-yl)-2-butyl-4-[(2,2-dimethyl-1-methylcarbamoyl-propylamino)-hydroxy-methyl]-hexanoic acid (pH 6.5, 25°C) [Mus musculus]; 0.000011 mM for 2-Butyl-4-[(2,2-dimethyl-1-methylcarbamoyl-propylamino)-hydroxy-methyl]-6-(2'-fluoro-biphenyl-4-yl)-hexanoic acid (pH 6.5, 25°C) [Mus musculus]; 0.000011 mM for 2-Butyl-4-[2,2-dimethyl-1-(pyridin-4-ylcarbamoyl)-propylcarbamoyl]-6-(4-propyl-phenyl)-hexanoic acid (pH 6.5, 25°C) [Mus musculus]; 0.000012 mM for 2-Butyl-6-(2',4'-dichloro-biphenyl-4-yl)-4-(2,2-dimethyl-1-methylcarbamoyl-propylcarbamoyl)-hexanoic acid (pH 6.5, 25°C) [Mus musculus]; 0.000012 mM for 2-Butyl-4-(2,2-dimethyl-1-methylcarbamoyl-propylcarbamoyl)-6-[4-(1H-indol-2-yl)-phenyl]-hexanoic acid (pH 6.5, 25°C) [Mus musculus]; 0.000013 mM for 2-Butyl-6-(4'-chloro-biphenyl-4-yl)-4-(2,2-dimethyl-1-methylcarbamoyl-propylcarbamoyl)-hexanoic acid (pH 6.5, 25°C) [Mus musculus]; 0.000013 mM for 2-Butyl-4-[(2,2-dimethyl-1-methylcarbamoyl-propylamino)-hydroxy-methyl]-6-(4'-methoxy-biphenyl-4-yl)-hexanoic acid (pH 6.5, 25°C) [Mus musculus]; 0.000015 mM for 2-Butyl-4-[(2,2-dimethyl-1-methylcarbamoyl-propylamino)-hydroxy-methyl]-6-(4'-formyl-biphenyl-4-yl)-hexanoic acid (pH 6.5, 25°C) [Mus musculus]; 0.000015 mM for 2-Butyl-4-(2,2-dimethyl-1-methylcarbamoyl-propylcarbamoyl)-6-(4-thiophen-3-yl-phenyl)-hexanoic acid (pH 6.5, 25°C) [Mus musculus]; 0.000019 mM for 2-Butyl-6-(3'-chloro-4'-fluoro-biphenyl-4-yl)-4-[(2,2-dimethyl-1-methylcarbamoyl-propylamino)-hydroxy-methyl]-hexanoic acid (pH 6.5, 25°C) [Mus musculus]; 0.000021 mM for 2-Butyl-4-[(2,2-dimethyl-1-methylcarbamoyl-propylamino)-hydroxy-methyl]-6-(3'-fluoro-biphenyl-4-yl)-hexanoic acid (pH 6.5, 25°C) [Mus musculus]; 0.000021 mM for 2-Butyl-4-[(2,2-dimethyl-1-methylcarbamoyl-propylamino)-hydroxy-methyl]-6-(4'-methanesulfonyl-biphenyl-4-yl)-hexanoic acid (pH 6.5, 25°C) [Mus musculus]; 0.000024 mM for 6-(4'-Aminooxymethyl-biphenyl-4-yl)-2-butyl-4-[(2,2-dimethyl-1-methylcarbamoyl-propylamino)-hydroxy-methyl]-hexanoic acid (pH 6.5, 25°C) [Mus musculus]; 0.000025 mM for 2-Butyl-4-[(2,2-dimethyl-1-methylcarbamoyl-propylamino)-hydroxy-methyl]-6-[4'-(1H-imidazol-2-yl)-biphenyl-4-yl]-hexanoic acid (pH 6.5, 25°C) [Mus musculus]; 0.000027 mM for 6-(3'-Amino-biphenyl-4-yl)-2-butyl-4-(2,2-dimethyl-1-phenylcarbamoyl-propylcarbamoyl)-hexanoic acid (pH 6.5, 25°C) [Mus musculus]; 0.000031 mM for 4'-[5-Carboxy-3-[(2,2-dimethyl-1-methylcarbamoyl-propylamino)-hydroxy-methyl]-nonyl]-biphenyl-4-carboxylic acid methyl ester (pH 6.5, 25°C) [Mus musculus]; 0.000037 mM for 2-Butyl-4-(2,2-dimethyl-1-methylcarbamoyl-propylcarbamoyl)-6-(4'-trifluoromethyl-biphenyl-4-yl)-hexanoic acid (pH 6.5, 25°C) [Mus musculus]; 0.000039 mM for 2-Butyl-4-[(2,2-dimethyl-1-methylcarbamoyl-propylamino)-hydroxy-methyl]-6-[1,1',4',1'']terphenyl-4-yl-hexanoic acid (pH 6.5, 25°C) [Mus musculus]; 0.00004 mM for 2-Butyl-6-[4'-(N,N-dimethyl-aminooxymethyl)-biphenyl-4-yl]-4-[(2,2-dimethyl-1-methylcarbamoyl-propylamino)-hydroxy-methyl]-hexanoic acid (pH 6.5, 25°C) [Mus musculus]; 0.000049 mM for 2-Butyl-4-[(2,2-dimethyl-1-methylcarbamoyl-propylamino)-hydroxy-methyl]-6-[4'-[(N-methyl-aminooxy)-methyl]-biphenyl-4-yl]-hexanoic acid (pH 6.5, 25°C) [Mus musculus]